Lipoprotein biosynthesis (signal peptide cleavage) in Chlorobium chlorochromatii (strain CaD3)

Class: Protein modification

Member: Lipoprotein signal peptidase, gene lspA (Cag_1346), UniProt Q3AQW9, EC 3.4.23.36
  Release of signal peptides from bacterial membrane prolipoproteins. Hydrolyzes -Xaa-Yaa-Zaa-|-(S,diacylglyceryl)Cys-, in which Xaa is hydrophobic (preferably Leu), and Yaa (Ala or Ser) and Zaa (Gly or Ala) have small, neutral side chains.
  Location: Cell inner membrane; Multi-pass membrane protein
  Evidence for the pathway: by sequence model
